MNXR164722: reaction in the MetaNetX namespace

Reaction: CO2 (MNXM13) + 25-O-deacetyl-27-O-demethylrifamycin S (MNXM164174) + 10 an oxidized ferredoxin [iron-sulfur] cluster (MNXM178) + 7 H2O (WATER) = 10 a reduced ferredoxin [iron-sulfur] cluster (MNXM169) + 10 H(+) (MNXM1) + 34a-Deoxy-rifamycin W (MNXM730966) + 5 O2 (MNXM735438)
Mass and charge balanced.
Compounds:
- CO2 (MNXM13; chebi:16526), CO2, charge 0, SMILES O=C=O
- 25-O-deacetyl-27-O-demethylrifamycin S (MNXM164174; metacycM:CPD-10239), C34H41NO11, charge 0, SMILES CC1=C(O)C2=C3C(=O)C=C(NC(=O)/C(C)=C\C=C\[C@H](C)[C@H](O)[C@@H](C)[C@@H](O)[C@@H](C)[C@H](O)[C@H](C)[C@@H](O)/C=C/O[C@@]4(C)OC1=C3C4=O)C2=O
- an oxidized ferredoxin [iron-sulfur] cluster (MNXM178; metacycM:Oxidized-ferredoxins), Fe2S2*8, charge 2, SMILES [*][*][Fe+3]1([*][*])[S-2][Fe+3]([*][*])([*][*])[S-2]1
- H2O (WATER; mnx:WATER), H2O, charge 0, SMILES [H]O[H]
- a reduced ferredoxin [iron-sulfur] cluster (MNXM169; metacycM:Reduced-ferredoxins), Fe2S2*8, charge 1, SMILES [*][*][Fe+2]1([*][*])[S-2][Fe+3]([*][*])([*][*])[S-2]1
- H(+) (MNXM1; mnx:PROTON), H, charge 1, SMILES [H+]
- 34a-Deoxy-rifamycin W (MNXM730966; chebi:34349), C35H45NO10, charge 0, SMILES CC1=C(O)C2=C3C(=O)C=C(NC(=O)/C(C)=C\C=C\[C@H](C)[C@H](O)[C@@H](C)[C@@H](O)[C@@H](C)[C@H](O)[C@H](C)[C@@H](O)[C@@H](C)/C=C(\C)C2=O)C(=O)C3=C1O
- O2 (MNXM735438; chebi:15379), O2, charge 0, SMILES O=O
EC numbers: 1.14.15

The same reaction in each source database:
- MetaCyc RXN-20302: 34alpha-deoxy-rifamycin W + 5 dioxygen + 10 a reduced ferredoxin [iron-sulfur] cluster + 10 H+ => 25-O-deacetyl-27-O-demethylrifamycin S + CO2 + 7 H2O + 10 an oxidized ferredoxin [iron-sulfur] cluster
